Clostridial 1-butanol pathway in E
Metabolomics Analysis Reveals Global Metabolic Changes in the Evolved E. coli Strain with Improved Growth and 1-Butanol Production in Minimal Medium. Walter A. Laviña, et al. Metabolites. 2020 May;10(5):192. PMC7281505, F1

Clostridial 1-butanol pathway in E. coli carried by two plasmids: pIM8 (terTD) and pEL11 (atoBEC-adhE2CA-crtCA-hbdCA). NADH driving force was established by deletion of genes involved in mixed-acid fermentation reaction (lactate, ethanol and succinate). The resulting strain is called JCL166 (JCL16 ∆ldhA ∆adhE ∆frdBC).
